Reaction: ATP + Dolichol <-> ADP + Dolichyl phosphate (SABIO-RK)

Lactobacillus plantarum: undecaprenol kinase (EC 2.7.1.66). Source: Characterization of undecaprenol kinase from Lactobacillus plantarum (PMID 224936).
  - ATP + Dolichol => Dolichyl phosphate + ADP; activated by Sodium fluoride; cofactor Mg2+; rate law Michaelis-Menten; pH 8, 33 °C; concentration(ATP) 0.003 M, concentration(unknown compound) 0.23 mg/ml, Vmax 2.167e-09 mol s^-1 g^-1, concentration(Dolichol) 0 to 0.0001 M, concentration(Sodium fluoride) 0.00125 M, concentration(Mg2+) 0.01 M, Km(Dolichol) 1.4e-05 M
Lactobacillus plantarum: undecaprenol kinase (EC 2.7.1.66). Source: Lipid activation of undecaprenol kinase from Lactobacillus plantarum (PMID 6251894).
  - ATP + Dolichol => Dolichyl phosphate + ADP; activated by Phosphatidylcholine; pH 8, 33 °C; Vmax 4.167e-09 mol s^-1 g^-1, Km(Dolichol) 5.5e-06 M, concentration(Phosphatidylcholine) 0.00029 M, concentration(ATP) 0.003 M